iUTI89_1310: Valine, Leucine, and Isoleucine Metabolism
Organism: Escherichia coli UTI89
16 reactions and 15 genes.

1. Dihydroxy-acid dehydratase (2,3-dihydroxy-3-methylbutanoate), EC 4.2.1.9
   (R)-2,3-Dihydroxy-3-methylbutanoate → 3-Methyl-2-oxobutanoate + H2O  (cytosol)
   Genes: ilvD

2. 2-isopropylmalate synthase, EC 2.3.3.13
   3-Methyl-2-oxobutanoate + Acetyl-CoA + H2O → 3-Carboxy-3-hydroxy-4-methylpentanoate + CoA + H+  (cytosol)
   Genes: leuA

3. 2-isopropylmalate hydratase, EC 4.2.1.33
   2-Isopropylmaleate + H2O ⇌ 3-Carboxy-3-hydroxy-4-methylpentanoate  (cytosol)
   Genes: leuD and leuC

4. Valine transaminase, EC 2.6.1.42, 2.6.1.6
   2-Oxoglutarate + L-Valine ⇌ 3-Methyl-2-oxobutanoate + L-Glutamate  (cytosol)
   Genes: ilvE

5. Valine-pyruvate aminotransferase, EC 2.6.1.66
   3-Methyl-2-oxobutanoate + L-Alanine ⇌ Pyruvate + L-Valine  (cytosol)
   Genes: avtA

6. 2-aceto-2-hydroxybutanoate synthase, EC 2.2.1.6
   2-Oxobutanoate + H+ + Pyruvate → (S)-2-Aceto-2-hydroxybutanoate + CO2  (cytosol)
   Genes: (ilvN and ilvB) or (ilvI and ilvH)

7. Ketol-acid reductoisomerase (2-Acetolactate), EC 1.1.1.86
   (S)-2-Aceto-2-hydroxybutanoate + H+ + NADPH ⇌ (R)-2,3-Dihydroxy-3-methylpentanoate + NADP+  (cytosol)
   Genes: ilvC

8. Dihydroxy-acid dehydratase (2,3-dihydroxy-3-methylpentanoate), EC 4.2.1.9
   (R)-2,3-Dihydroxy-3-methylpentanoate → (S)-3-Methyl-2-oxopentanoate + H2O  (cytosol)
   Genes: ilvD

9. Isoleucine transaminase, EC 2.6.1.42
   2-Oxoglutarate + L-Isoleucine ⇌ (S)-3-Methyl-2-oxopentanoate + L-Glutamate  (cytosol)
   Genes: ilvE

10. Leucine transaminase (irreversible), EC 2.6.1.42, 2.6.1.6, 2.6.1.67
   4-Methyl-2-oxopentanoate + L-Glutamate → 2-Oxoglutarate + L-Leucine  (cytosol)
   Genes: ilvE or tyrB

11. Acetolactate synthase, EC 2.2.1.6
   H+ + 2 Pyruvate → (S)-2-Acetolactate + CO2  (cytosol)
   Genes: (ilvN and ilvB) or (ilvI and ilvH)

12. Ketol-acid reductoisomerase (2,3-dihydroxy-3-methylbutanoate), EC 1.1.1.86, 1.1.1.383
   (R)-2,3-Dihydroxy-3-methylbutanoate + NADP+ ⇌ (S)-2-Acetolactate + H+ + NADPH  (cytosol)
   Genes: ilvC

13. 3-isopropylmalate dehydrogenase, EC 1.1.1.85
   3-Carboxy-2-hydroxy-4-methylpentanoate + NAD+ → 3-Carboxy-4-methyl-2-oxopentanoate + H+ + NADH  (cytosol)
   Genes: leuB

14. 2-Oxo-4-methyl-3-carboxypentanoate decarboxylation, EC 1.1.1.85
   3-Carboxy-4-methyl-2-oxopentanoate + H+ → 4-Methyl-2-oxopentanoate + CO2  (cytosol)
   Genes: none (spontaneous)

15. 3-isopropylmalate dehydratase, EC 4.2.1.33
   3-Carboxy-2-hydroxy-4-methylpentanoate ⇌ 2-Isopropylmaleate + H2O  (cytosol)
   Genes: leuD and leuC

16. L-threonine deaminase, EC 4.3.1.19
   L-Threonine → 2-Oxobutanoate + Ammonium  (cytosol)
   Genes: tdcB or ilvA

Genes: ilvN, ilvB, ilvI, ilvH, ilvD, ilvE, leuB, leuD, leuC, leuA, ilvC, tyrB, tdcB, ilvA, avtA